Pathway figure: IFN signaling in beta-cells and autoreactive T-cells (inset) via JAK/STAT pathway in T1D
Paper: Janus kinase and signal transducer and activator of transcription inhibitors in type 1 diabetes and immune checkpoint–related diabetes: current status and future perspectives. Bowei Su, et al. Front Immunol. 2025;16(NA). PMC12174428, F1
Possible Homo sapiens genes, matched automatically to the figure's text: IFNLR1, IFNGR1, IFNGR2, JAK1, JAK3, TYK2, JAK2, STAT2, STAT1, IRF9, HLA-E, ATF3, XBP1, CXCL10

Caption: IFN signaling in beta-cells and autoreactive T-cells (inset) via JAK/STAT pathway in T1D. The binding of type I, II, or III IFNs to their respective receptors activates distinct JAK proteins, leading to STAT phosphorylation and, ultimately, the upregulation of ISGs, such as ER stress markers (CHOP, ATF3, XBP1), and CXCL10, which activate ER stress and inflammation in beta-cells. It also enhances beta-cell surface MHC-I, PD- L1, and HLA-E, enabling autoreactive CD8+ T cell recognition. In autoreactive T cells, IFN-y or common y-chain cytokines activate the JAK/STAT signaling pathway, leading to the upregulation of pro-inflammatory genes. This amplifies T cell-mediatedinflammation and may enhance T cell activation, thereby exacerbating autoimmune damage and contributing to the development of TID. Arrows indicate pathway directionality only. Black (+) symbols indicate transcriptional upregulation. ISGS: IFN-stimulated genes
